Candidate Homo sapiens genes, from OCR of the figure and alias matching: EIF2A, SP1, SP2, ATF4

Caption: UPR signalling pathway. The three ER‐resident transmembrane proteins, ATF6, IRE1 and PERK, associate with Bip in their inactive state under normal condition. In response to ER stress, these sensors are released and activated. Both IRE1 and PERK are oligomerized and autophosphorylated. Phosphorylated IRE1 catalyses the splicing of XBP1 mRNA leading to the generation of UPR‐target transcription factor. Activated PERK phosphorylates eIF2α leading to general translational attenuation and increased expression of ATF4. ATF6 is cleaved by SP1/SP2, and the cytosolic fragment of ATF6 migrates to the nucleus. The downstream effectors of these three signalling pathways, in combination, induce the expression of proteins, which can help restore the ER protein folding capacity. ERAD is accelerated to remove terminally misfolded proteins.
Paper: Endoplasmic reticulum stress in the heart: insights into mechanisms and drug targets. Shunyao Wang, et al. Br J Pharmacol. 2018 Apr;175(8):1293-1304. PMC5867005, Figure 1
Pathway figure: UPR signalling pathway
